HDG7, homeobox-leucine zipper protein HDG7 (Arabidopsis thaliana)
============================================================

Lipid-related gene in the LIPID MAPS Proteome Database (LMP010482). Gene ID 835293. UniProt Q9LTK3.

Synonyms: F17P19.7; F17P19_7; HDG7; homeodomain GLABROUS 7
Alternate names: homeobox-leucine zipper protein HDG7
Function: Probable transcription factor that binds to the DNA sequence 5'-GCATTAAATGC-3'. {ECO:0000269 PubMed:16778018}.
Similarity: Belongs to the HD-ZIP homeobox family. Class IV subfamily. {ECO:0000305}.
Similarity: Contains 1 homeobox DNA-binding domain. {ECO:0000255 PROSITE-ProRule:PRU00108}.
Similarity: Contains 1 START domain. {ECO:0000255 PROSITE- ProRule:PRU00197}.
Subcellular Location: Nucleus {ECO:0000305}.
Tissue Specificity: Expressed in cells around the base of leaf primordia, in the outermost 2 to 3 cell layers along the boundary between two leaf primordia. Expressed in lateral root primordia and tips, and in the epidermal boundaries of two cotyledons at heart-stage embryo. {ECO:0000269 PubMed:16778018}.
GO function: lipid binding (IEA); sequence-specific DNA binding (IDA); sequence-specific DNA binding transcription factor activity (ISS)
GO process: transcription, DNA-templated (IEA)
GO component: nucleus (IEA)
Domains: Homeobox domain; Homeodomain-like; START_lipid-bd_dom